Potassium Dichromate
Anguilla anguilla, Comparative Toxicogenomics Database, MeSH D011192

Interactions in context:
- Potassium Dichromate inhibits the reaction [beta-Naphthoflavone results in increased activity of CAT protein] (PMID 16784884)
